MNXR162053: Phospholipid: diacylglycerol acyltransferase (16:0/16:0/18:3(6Z,9Z,12Z))

Reaction: Phosphatidylethanolamine(16:1(9Z)/18:3(6Z,9Z,12Z)) + 1,2-dihexadecanoyl-sn-glycerol = Triacylglycerol (16:0/16:0/18:3(6Z,9Z,12Z)) + a 1-acyl-sn-glycero-3-phosphoethanolamine (n-C16:1)
Not balanced or not checked.
Compounds:
- Phosphatidylethanolamine(16:1(9Z)/18:3(6Z,9Z,12Z)) (MNXM1093861; biggM:pe1619Z183n6)
- 1,2-dihexadecanoyl-sn-glycerol (MNXM3132; chebi:82929), C35H68O5, charge 0, SMILES CCCCCCCCCCCCCCCC(=O)OC[C@H](CO)OC(=O)CCCCCCCCCCCCCCC
- Triacylglycerol (16:0/16:0/18:3(6Z,9Z,12Z)) (MNXM1094175; biggM:tag160160183n6)
- a 1-acyl-sn-glycero-3-phosphoethanolamine (n-C16:1) (MNXM6601; metacycM:CPD0-2151), C21H42NO7P, charge 0, SMILES CCCCCCCCC=CCCCCCC(=O)OC[C@@H](O)COP(=O)([O-])OCC[NH3+]

The same reaction in each source database:
- BiGG PLDAGAT_PALM_PALM_GLNA_PE_11_c (Phospholipid: diacylglycerol acyltransferase (16:0/16:0/18:3(6Z,9Z,12Z))): 1-Acyl-sn-glycero-3-phosphoethanolamine (n-C16:1) + Triacylglycerol (16:0/16:0/18:3(6Z,9Z,12Z)) = 1,2-Diacyl-sn-glycerol (dihexadecanoyl, n-C16:0) + Phosphatidylethanolamine(16:1(9Z)/18:3(6Z,9Z,12Z))
